Reaction: H+ + NADPH + 10-Hydroxygeranial <-> NADP+ + 10-Hydroxygeraniol (SABIO-RK)
KEGG Reaction: R09926
MetaNetX Reaction: MNXR150689
Rhea Reaction: 32609
MetaCyc Reaction: RXN-9367

Rauvolfia serpentina: 8-hydroxygeraniol dehydrogenase (EC 1.1.1.324). Source: Acyclic monoterpene primary alcohol:NADP+ oxidoreductase of Rauwolfia serpentina cells: the key enzyme in biosynthesis of monoterpene alcohols (PMID 1864846).
  10-Hydroxygeranial + H+ + NADPH => NADP+ + 10-Hydroxygeraniol; tissue cell culture; rate law Ordered Bi Bi; pH 7, 25 °C; Km(10-Hydroxygeranial) 0.0008 M, concentration(NADPH) 0.0001 M, concentration(10-Hydroxygeranial) 0 to 0.001 M, Vmax 1.283e-05 mol s^-1 g^-1